# red chlorophyll catabolite reductase (RCCR, UniProt Q8LDU4)

Organism: Arabidopsis thaliana
EC: 1.3.7.12

## Function
Red chlorophyll catabolite reductase (RCCR) is an enzyme in the chloroplast that catalyzes a reaction in the chlorophyll a degradation pathway whereby red chlorophyll catabolite is converted into primary fluorescent chlorophyll catabolite.

## Reactions catalysed
red chlorophyll catabolite + 2 oxidized ferredoxin [iron-sulfur] cluster => primary fluorescent chlorophyll catabolite + 2 Hydrogen Ion + 2 reduced ferredoxin [iron-sulfur] cluster